Irak3: innate immunity interactions
Curated in InnateDB. Organism: Mus musculus.

- Irak1 interacts with Irak3 (physical association). anti tag coimmunoprecipitation, epithelial cell, embryonic kidney cell line, PMID 19166926
- Irak1 physically interacts with Irak3 (physical interaction). coimmunoprecipitation, macrophage, macrophage cell line, PMID 15833358
- Phosphorylation of Irak3 by Irak3 (phosphorylation; Irak3 as enzyme, Irak3 as enzyme target). in-gel kinase assay, kidney cell line, PMID 12054681